N-acetylneuraminate degradation in Tolumonas auensis (strain DSM 9187 / NBRC 110442 / TA 4)

Class: Amino-sugar metabolism

Sub-pathway: D-fructose 6-phosphate from N-acetylneuraminate
Step 5 of 5: Glucosamine-6-phosphate deaminase, gene nagB (Tola_2136), UniProt C4L889, EC 3.5.99.6
  alpha-D-glucosamine 6-phosphate + H2O = beta-D-fructose 6-phosphate + NH4(+) [RHEA:12172]
  Regulation: Allosterically activated by N-acetylglucosamine 6-phosphate (GlcNAc6P).
  Function: Catalyzes the reversible isomerization-deamination of glucosamine 6-phosphate (GlcN6P) to form fructose 6-phosphate (Fru6P) and ammonium ion.
  Evidence for the pathway: by sequence model
